One subsystem of iEcolC_1368, a genome-scale metabolic model of Escherichia coli ATCC 8739: 5 reactions and 6 genes.

1. O-acetyl-L-serine sulfhydrylase, EC 2.5.1.47
   O-Acetyl-L-serine + Thiosulfate → Acetate + S-Sulfo-L-cysteine  (cytosol)
   Genes: EcolC_1258

2. Diguanylate cyclase
   2 GTP → Cyclic diguanosine monophosphate + 2 Diphosphate  (cytosol)
   Genes: EcolC_2143 or EcolC_2144

3. Glutathione peridoxase, EC 1.11.1.9
   2 Reduced glutathione + Hydrogen peroxide → Oxidized glutathione + 2 H2O  (cytosol)
   Genes: EcolC_1921

4. 2-hydroxyhepta-2,4-diene-1,7-dioate isomerase
   2-Hydroxyhepta-2-4-dienedioate ⇌ 2-Oxohept-3-ene-1,7-dioate  (cytosol)
   Genes: EcolC_3702

5. Agmatine/putrescine antiporter (periplasm)
   Agmatine [periplasm] + Putrescine [cytosol] ⇌ Agmatine [cytosol] + Putrescine [periplasm]
   Genes: EcolC_3070

Genes: EcolC_1258, EcolC_2143, EcolC_2144, EcolC_1921, EcolC_3702, EcolC_3070

Subsystem: Exchange